Transport systems of one family in the Transporter Classification Database (Auxiliary transport proteins).

The interleukin-2 receptor of 551 aas with 2 TMSs, one N-terminal and one in the middle of the protein (Gesbert et al. 1998). Structure-based cytokine engineering has opened new opportunities for cytokines as drugs, with a focus on the immunotherapeutic cytokines interferon, interleukin-2, and interleukin-4 (Spangler et al. 2015). Depolarization resulted in a decrease in the mobility of IL-2Rα and MHC glycoproteins, whereas hyperpolarization increased their mobility (Nagy et al. 2018).
  Example: IL2R of Homo sapiens
  Protein: IL2RB (P14784) - Interleukin-2 receptor subunit beta - Homo sapiens (Human) - 2 TMS - Membrane / Single-pass type I membrane protein
  Structures: 2B5I, 2ERJ, 3QAZ, 4GS7, 5M5E, 6E8K

Interleukin-21 receptor-like isoform X1 of 422 aas and 3 probable TMSs, one N-terminal, one near the middle of the protein, and one near the C-terminus.
  Example: IL21-X1 of Paramormyrops kingsleyae
  Protein: XP_023647454.1 - interleukin-21 receptor-like isoform X1 - Paramormyrops kingsleyae - 2 TMS

Interleukin 9-like receptor, isoform X1 of 517 aas and 2 TMSs, N-terminal and near the middle of the protein.
  Example: IL9-like receptor of Microcebus murinus
  Protein: XP_020136969.1 - interleukin-9 receptor isoform X1 - Microcebus murinus - 3 TMS

Erythropoietin receptor of 509 aas and 2 TMSs, one N-terminal and one near the middle of the protein.
  Example: EPR of Chinchilla lanigera
  Protein: XP_005405721 - XP_005405721.1 PREDICTED: erythropoietin receptor - Chinchilla lanigera - 2 TMS

Cytokine receptor common subunit gamma-like of 354 aas and 2 TMSs.
  Example: CyR of Tauraco erythrolophus (red-crested turaco)
  Protein: XP_009977413.1 - PREDICTED: cytokine receptor common subunit gamma-like - Tauraco erythrolophus - 1 TMS

Interleukin 3 receptor-like protein (AIC2B) precursor of 896 aas and 2 TMSs, one N-terminal and one in the middle of the protein.
  Example: IL3R of Mus musculus
  Protein: AAA37204.1 - interleukin 3 receptor-like protein (AIC2B) precursor - Mus musculus - 1 TMS

Interleukin-7 receptor subunit alphaof 465 aas and 2 TMSs, N-terminal and in the middle of the protein.
  Example: IL7R of Phalacrocorax carbo
  Protein: XP_009511938.1 - PREDICTED: interleukin-7 receptor subunit alpha - Phalacrocorax carbo - 1 TMS

Interleukin-21 receptor of 513 aas and 2 TMSs, one N-terminal and one in the middle of the protein.
  Example: IL21R of Ictalurus punctatus
  Protein: XP_017310555.1 - PREDICTED: interleukin-21 receptor - Ictalurus punctatus - 1 TMS

The receptor for interleukin-4 (IL4) and interleukin-13 (IL13), of 825 aas and 2 TMSs, one N-terminal and one about 30% from the N-terminus, and 427 aas and 2 TMSs, one N-terminal and one C-terminal, respectively. Signaling through the interleukin-4/interleukin-13 receptor complexes regulates cholangiocyte TMEM16A (TC# 1.A.17.1.1) expression and biliary secretion (Dutta et al. 2020). The IL4/IL13 responses are involved in regulating IgE production, and chemokine and mucus production at sites of allergic inflammation. In certain cell types, it can signal through activation of insulin receptor substrates, IRS1/IRS2 (Keegan et al. 1994).
  Example: IL4/IL13 receptor of Homo sapiens
  Proteins: IL4R (P24394) - Interleukin-4 receptor subunit alpha - Homo sapiens (Human) - 1 TMS; IL13RA1 (P78552) - Interleukin-13 receptor subunit alpha-1 - Homo sapiens (Human) - 1 TMS - Membrane / Single-pass type I membrane protein
  Structures: 1IAR, 1IRS, 3BPL, 3BPN, 3BPO, 5E4E, 6OEL, 6WGL

Thrombopoietin receptor isoform X2 of 616 aas and 2 TMSs, one at the N-terminus and one at about residue 430.
  Example: Thrombopoietin receptor of Denticeps clupeoides (denticle herring)
  Protein: XP_028857117.1 - thrombopoietin receptor isoform X2 - Denticeps clupeoides - 1 TMS

Interleukin-7 receptor, IL7R, subunit alpha; it is of 459 aas with 2 TMSs, one N-terminal, and one at about residue 250. It also acts as a receptor for thymic stromal lymphopoietin (TSLP), and may play a role in osteoporosis (Wu et al. 2023). It is found in the clathrin-coated endocytic vesicle membrane. During cotranslational translocation, the signal peptide of a nascent chain binds the Sec61 translocon to initiate protein transport through the ER membrane. The cryo-EM structure of ribosome-Sec61 shows binding of an ordered heterotetrameric translocon-associated protein (TRAP) complex, in which TRAP-gamma is anchored at two adjacent positions of 28S ribosomal RNA and interacts with ribosomal protein L38 and Sec61alpha/gamma. Four TMSs of TRAP-gamma cluster with one C-terminal helix of each alpha, beta, and delta subunit. The seven TMS bundle helps position a crescent-shaped trimeric TRAP-alpha/beta/delta core in the ER lumen, facing the Sec61 channel. A cyclotriazadisulfonamide derivative CK147 is a translocon inhibitor. A structure of ribosome-Sec61-CK147 reveals CK147 binding the channel and interacting with the plug helix from the lumenal side. The CK147 resistance mutations surround the inhibitor. These structures help in understanding TRAP functions (Pauwels et al. 2023).
  Example: IL7R of Homo sapiens
  Substrates: protein
  Protein: IL7R (P16871) - Interleukin-7 receptor subunit alpha - Homo sapiens (Human) - 1 TMS - Secreted

Erythropoietin receptor, EPOR, of 508 aas and two TMSs, one N-terminal and one central at about residue 260. It is a receptor for erythropoietin (EPO) that mediates erythropoietin-induced erythroblast proliferation and differentiation. Upon EPO stimulation, EPOR dimerizes, triggering the JAK2/STAT5 signaling cascade. In some cell types, it can also activate STAT1 and STAT3 as well as the LYN tyrosine kinase. The isoform EPOR-T acts as a dominant-negative receptor of EPOR-mediated signaling. It is a transmembrane type I receptor with an essential role in the proliferation and differentiation of erythroid progenitors (Tóthová et al. 2023).
  Example: EPOR of Homo sapiens
  Protein: EPOR (P19235) - Erythropoietin receptor - Homo sapiens (Human) - 2 TMS - Secreted

Ciliary neurotrophic factor receptor subunit alpha of 372 aas and 2 TMSs, N- and C-terminal. Along with intraflagellar-transport, targeted changes in sector-wise lipid composition could control receptor localisation and functions in the cilia. Dutta and Ray 2022 discussed how an interplay between ciliary lipid composition, localized lipid modification, and receptor function could contribute to cilia growth and signalling. They argue that lipid modification at the cell-cilium interface could generate an added thrust for a selective exchange of membrane lipids and the transmembrane and membrane-associated proteins.
  Example: CNTFR of Homo sapiens
  Protein: CNTFR (P26992) - Ciliary neurotrophic factor receptor subunit alpha - Homo sapiens (Human) - 1 TMS - Cell membrane / Lipid-anchor

Cytokine receptor-like factor 1 isoform X2, CRLF1, of 394 aas and one N-terminal TMS.
  Example: CRLF1 of Pundamilia nyererei
  Protein: XP_005723758.1 - PREDICTED: cytokine receptor-like factor 1 isoform X2 - Pundamilia nyererei - 1 TMS

Prolactin receptor of 831 aas and 2 TMSs, one N-terminal and one near the middle of the protein at residue 450.
  Example: Prolactin Receptor of Gallus gallus
  Protein: AAS93635.1 - prolactin receptor - Gallus gallus - 1 TMS

Interleukin-27 receptor subunit alpha isoform X2 of 831 aas and 2 TMSs, one near the N-terminus and one near the C-terminus. This protein shows sequence similarity with TC families 8.A.23 and 9.B.87.
  Example: Interleukin-27 receptor of Phascolarctos cinereus (koala)
  Protein: XP_020850709.1 - interleukin-27 receptor subunit alpha isoform X2 - Phascolarctos cinereus - 1 TMS

Granulocyte colony-stimulating factor receptor isoform X1 of 801 aas and 2 TMSs, near the N- and C-termini. In front of the C-terminal TMS there are two small peaks of hydrophobicity that could be TMSs.
  Example: of Taeniopygia guttata (zebra finch)
  Protein: XP_041576711.1 - granulocyte colony-stimulating factor receptor isoform X1 - Taeniopygia guttata - 3 TMS

Leptin receptor isoform X1 of 1167 aas and up to 4 TMSs at the N-terminus as well as possible TMSs at residues 300, 600, and 850.
  Example: Leptin receptor of Trachemys scripta elegans
  Protein: XP_034635718 - XP_034635718.1 leptin receptor isoform X1 - Trachemys scripta elegans

Uncharacterized protein of 493 aas and 2 TMSs, one N-terminal and one at about residue 240.
  Example: UP of Chaenocephalus aceratus (blackfin icefish)
  Protein: KAI4820315 - KAI4820315.1 hypothetical protein KUCAC02_028299 - Chaenocephalus aceratus - 2 TMS

Prolactin receptor, PRLR, of 622 aas and two TMSs, one at the N-terminus and a second at about residue 240. The prolactin receptor scaffolds Janus kinase 2 via co-structure formation with the phosphoinositide-4,5-bisphosphate (Araya-Secchi et al. 2023). Phosphoinositides, including phosphatidylinositol-4,5-bisphosphate (PIP2), play a crucial role in controlling key cellular functions such as membrane and vesicle trafficking, ion channel and transporter activity (Sang et al. 2024).
  Example: PRLR of Homo sapiens
  Protein: PRLR (P16471) - Prolactin receptor - Homo sapiens (Human) - 1 TMS - Secreted

The entry described above is The Interleukin Receptor (ILR) Family (TC 8.A.152).